Organism: Buchnera aphidicola subsp. Schizaphis graminum (strain Sg)

Sub-pathway: 5-amino-1-(5-phospho-D-ribosyl)imidazole-4-carboxamide from 5-amino-1-(5-phospho-D-ribosyl)imidazole-4-carboxylate
Step 2 of 2: Adenylosuccinate lyase, gene purB (BUsg_253), UniProt Q8K9Q7, EC 4.3.2.2
  N(6)-(1,2-dicarboxyethyl)-AMP => fumarate + AMP [RHEA:16853]
  (2S)-2-[5-amino-1-(5-phospho-beta-D-ribosyl)imidazole-4-carboxamido]succinate => 5-amino-1-(5-phospho-beta-D-ribosyl)imidazole-4-carboxamide + fumarate [RHEA:23920]
  Function: Catalyzes two reactions in de novo purine nucleotide biosynthesis. Catalyzes the breakdown of 5-aminoimidazole- (N-succinylocarboxamide) ribotide (SAICAR or 2-[5-amino-1-(5-phospho-beta-D-ribosyl)imidazole-4-carboxamido]succinate) to 5-aminoimidazole-4-carboxamide ribotide (AICAR or 5-amino-1-(5-phospho-beta-D-ribosyl)imidazole-4-carboxamide) and fumarate, and of adenylosuccinate (ADS or N(6)-(1,2-dicarboxyethyl)-AMP) to adenosine monophosphate (AMP) and fumarate.

Sub-pathway: 5-formamido-1-(5-phospho-D-ribosyl)imidazole-4-carboxamide from 5-amino-1-(5-phospho-D-ribosyl)imidazole-4-carboxamide (10-formyl THF route)
Step 1 of 1: Bifunctional purine biosynthesis protein PurH, gene purH (BUsg_032), UniProt Q8KA70, EC 2.1.2.3, 3.5.4.10
  (6R)-10-formyltetrahydrofolate + 5-amino-1-(5-phospho-beta-D-ribosyl)imidazole-4-carboxamide = 5-formamido-1-(5-phospho-D-ribosyl)imidazole-4-carboxamide + (6S)-5,6,7,8-tetrahydrofolate [RHEA:22192]
  IMP + H2O = 5-formamido-1-(5-phospho-D-ribosyl)imidazole-4-carboxamide [RHEA:18445]
  Evidence for the pathway: by sequence model

Sub-pathway: IMP from 5-formamido-1-(5-phospho-D-ribosyl)imidazole-4-carboxamide
Step 1 of 1: Bifunctional purine biosynthesis protein PurH, gene purH (BUsg_032), UniProt Q8KA70, EC 2.1.2.3, 3.5.4.10
  (6R)-10-formyltetrahydrofolate + 5-amino-1-(5-phospho-beta-D-ribosyl)imidazole-4-carboxamide = 5-formamido-1-(5-phospho-D-ribosyl)imidazole-4-carboxamide + (6S)-5,6,7,8-tetrahydrofolate [RHEA:22192]
  IMP + H2O = 5-formamido-1-(5-phospho-D-ribosyl)imidazole-4-carboxamide [RHEA:18445]
  Evidence for the pathway: by sequence model

Pathway: IMP biosynthesis via de novo pathway (purine metabolism) in Buchnera aphidicola subsp. Schizaphis graminum (strain Sg).
